Organism: Homo sapiens

Regulation collected from pathway and interaction resources:
- Signalling regulators without a cited paper, each inhibits [this gene product]: IL36RN [CellChatDB-cofactors]

Intercellular roles and location: ecm, extracellular, intracellular, ligand, secreted

Target: IL36B
Identifier: Q9NZH7
Protein name: Interleukin-36 beta